Regulon: ArgR regulon
Species: Staphylococcus haemolyticus JCSC1435
Database: RegPrecise 3
Biological process: Arginine biosynthesis; Arginine degradation
Effector: Arginine
Regulator family: ArgR
Regulator locus tag: SH1395
Regulog: ArgR - Staphylococcaceae
Regulator type: Transcription factor
Regulation mode: repressor
Size: 10 genes in 5 operons
Method: comparative genomics reconstruction; positions are relative to the first gene's start codon

Regulated operons:
- cudT. Sites: ATAAATATAAATTCAT at -261 (score 4.7); ATATATATTTATTCAA at -133 (score 4.9). Genes: cudT (SH0426): choline transporter.
- artPQ-artM. Sites: TTGTATATTAATGCGA at -55 (score 4.2); GTGTATAATAATGAAT at -35 (score 4.2). Genes: artPQ (SH1104): Arginine ABC transporter, substrate-binding and permease protein; artM (SH1105): Arginine ABC transporter, ATP-binding protein.
- argR-recN. Site: TTGTATAATTATTCGA at -33 (score 4.8). Genes: argR (SH1395): arginine repressor; recN (SH1396): DNA repair protein.
- argG-argH. Site: TTGTATATTTATGTAA at -95 (score 4.3). Genes: argG (SH1989): argininosuccinate synthase; argH (SH1990): argininosuccinate lyase.
- arcA-arcD-arcR. Site: TTGTATATTCAATCAA at -139 (score 4.1). Genes: arcA (SH0367): arginine deiminase; arcD (SH0368): arginine/ornithine antiporter; arcR (SH0369): transcription regulator of arginine catabolism, Crp/Fnr family.
